Curated chemical-gene interactions, Comparative Toxicogenomics Database
Organism: Rattus norvegicus

Interactions in context:
- the compound inhibits the reaction [Tetrachlorodibenzodioxin results in decreased expression of LHB mRNA] (PMID 28070105)
- the compound inhibits the reaction [Tetrachlorodibenzodioxin results in decreased expression of LHB protein] (PMID 28070105)
- the compound inhibits the reaction [Tetrachlorodibenzodioxin results in decreased expression of STAR mRNA] (PMID 28070105)

Effects on cell and tissue processes:
- the compound inhibits the reaction [Tetrachlorodibenzodioxin results in decreased positive regulation of ATP biosynthetic process], in Fetus, Brain (PMID 28070105)
- the compound inhibits the reaction [[Tetrachlorodibenzodioxin results in decreased positive regulation of ATP biosynthetic process] which results in decreased abundance of Adenosine Triphosphate], in Fetus, Brain (PMID 28070105)

Compound: Fursultiamin (MeSH D005666)
